a6b1 and a6b4 Integrin signaling
Source: NCI Pathway Interaction Database, through Pathway Commons. Organism: Homo sapiens.
Genes (41): AKT1, CASP3, CASP7, CD9, EGF, EGFR, GRB2, HRAS, IL1A, ITGA6, ITGB1, ITGB4, LAMA1, LAMA2, LAMA3, LAMA4, LAMA5, LAMB1, LAMB2, LAMB3, LAMC1, LAMC2, MST1, MST1R, PIK3CA, PIK3R1, PMP22, PRKCA, RAC1, RPS6KB1, RXRA, RXRB, RXRG, SFN, SHC1, YWHAB, YWHAE, YWHAG, YWHAH, YWHAQ, YWHAZ
Small molecules (2): 9-cis-retinoic acid; GTP
These relations were computed from reaction records, so a cited paper may support only one of the underlying steps.

Relations between its molecules:
GTP affects AKT1 [PMID 8524413, 8617294, 8978681, 9065430, 9108028, 9109420 and 14 more]; PIK3CA [PMID 1375946, 1381348, 1655887, 1718989, 7499247, 7509794 and 56 more]; PIK3R1 [PMID 1375946, 1381348, 1655887, 1718989, 7499247, 7509794 and 62 more].
9-cis-retinoic acid affects ITGA6 [PMID 8609714, 8738575]; RXRA [PMID 11139446, 15178767, 15375546, 15509776, 15731112, 15941851 and 9 more]; RXRB [PMID 12898515, 15509776, 15731112, 18207673, 22227104]; RXRG [PMID 8892963, 11139446, 12114515, 15509776, 15731112].
AKT1 changes the state of MST1, SFN, YWHAB, YWHAG, YWHAH, YWHAQ [PMID 12919677]; RPS6KB1 [PMID 9488728, 10330191, 10849422]; YWHAE [PMID 10224060, 12919677]; YWHAZ [PMID 11956222, 12042314, 12861023, 12919677, 16376338, 18559254 and 6 more].
Each of CASP3, CASP7 changes the state of ITGA6, ITGB4, LAMA1, LAMB1, LAMC2 [PMID 17178732].
Each of EGF, EGFR changes the state of HRAS [PMID 1371879, 1377053, 1569084, 1645724, 1721591, 1898771 and 118 more]; ITGA6, LAMA1, LAMB1, LAMC2 [PMID 8698818, 10477766].
GRB2 changes the state of AKT1 [PMID 1372019, 1374684, 1381348, 1652056, 2466336, 2833705 and 198 more]; HRAS [PMID 1371879, 1377053, 1379346, 1460037, 1532814, 1549362 and 247 more]; PIK3CA [PMID 1375946, 1381348, 1652056, 1718989, 7499247, 7513258 and 62 more]; PIK3R1 [PMID 1375946, 1381348, 1718989, 7499247, 7513258, 8383963 and 35 more].
HRAS changes the state of AKT1 [PMID 1652056, 7637810, 7982920, 8052307, 8524413, 8617294 and 63 more]; PIK3CA [PMID 1375946, 1381348, 1652056, 1718989, 7499247, 7513258 and 55 more]; PIK3R1 [PMID 1375946, 1381348, 1718989, 7499247, 7513258, 8052307 and 28 more].
ITGA6 changes the state of HRAS [PMID 7806540, 7809106, 7983051, 8114695, 8144662, 8196603 and 6 more]; PIK3CA, PIK3R1 [PMID 1375946, 1381348, 1718989, 7499247, 7513258, 8383963 and 27 more]; RPS6KB1 [PMID 9488728, 10849422].
ITGB1 changes the state of RPS6KB1 [PMID 9488728, 10849422].
ITGB4 changes the state of HRAS [PMID 7806540, 7809106, 7983051, 8114695, 8144662, 8196603 and 6 more]; PIK3CA, PIK3R1 [PMID 1375946, 1381348, 1718989, 7499247, 7513258, 8383963 and 27 more].
Each of LAMA1, LAMB1, LAMC2, RPS6KB1 changes the state of PIK3CA, PIK3R1 [PMID 1375946, 1381348, 1718989, 7499247, 7513258, 8383963 and 27 more].
PIK3CA changes the state of AKT1 [PMID 1374684, 1381348, 1652056, 2466336, 2833705, 7543144 and 701 more]; RAC1 [PMID 1374684, 1381348, 1652056, 2466336, 2833705, 7543144 and 277 more].
PIK3R1 changes the state of AKT1 [PMID 1372019, 1374684, 1381348, 1652056, 2466336, 2833705 and 1447 more]; RAC1 [PMID 1372019, 1374684, 1381348, 1652056, 2466336, 2833705 and 351 more].
PRKCA changes the state of ITGA6, LAMA1, LAMB1, LAMC2 [PMID 8698818, 10477766, 12919677]; SFN, YWHAB, YWHAE, YWHAG, YWHAH, YWHAQ, YWHAZ [PMID 12919677].
RAC1 changes the state of AKT1 [PMID 1374684, 1381348, 2466336, 2833705, 7543144, 7624799 and 134 more]; PIK3CA, PIK3R1 [PMID 1375946, 1381348, 1718989, 7499247, 7513258, 8383963 and 27 more].
SHC1 changes the state of AKT1 [PMID 1374684, 1381348, 1652056, 2466336, 2833705, 7543144 and 184 more]; HRAS [PMID 1371879, 1377053, 1379346, 1460037, 1532814, 1549362 and 245 more]; PIK3CA [PMID 1375946, 1381348, 1652056, 1718989, 7499247, 7508938 and 67 more]; PIK3R1 [PMID 1375946, 1381348, 1718989, 7499247, 7508938, 7513258 and 39 more].
AKT1 controls phosphorylation of MST1R [PMID 12919677, 14505491, 20736484, 23312004].
Each of EGF, EGFR controls phosphorylation of ITGB4 [PMID 8698818, 10477766].
GRB2 controls phosphorylation of AKT1 [PMID 8524413, 8617294, 8978681, 9065430, 9108028, 9109420 and 22 more].
Each of ITGA6, ITGB4, LAMA1, LAMB1, LAMC2, RAC1, SHC1 controls phosphorylation of AKT1 [PMID 8524413, 8617294, 8978681, 9065430, 9108028, 9109420 and 12 more].
PIK3CA controls phosphorylation of AKT1 [PMID 8524413, 8617294, 8978681, 9065430, 9108028, 9109420 and 540 more].
PIK3R1 controls phosphorylation of AKT1 [PMID 8524413, 8617294, 8978681, 9065430, 9108028, 9109420 and 1285 more].
PRKCA controls phosphorylation of ITGB4 [PMID 8698818, 10477766, 12919677, 15121854, 17615294, 19005215 and 14 more].
Each of EGF, EGFR, PRKCA controls transport of ITGA6, ITGB4, LAMA1, LAMB1, LAMC2 [PMID 8698818, 10477766].
Each of GRB2, ITGA6, ITGB4, LAMA1, LAMB1, LAMC2, RAC1, SHC1 controls transport of AKT1 [PMID 8524413, 8617294, 8978681, 9065430, 9108028, 9109420 and 12 more].
PIK3CA controls transport of AKT1 [PMID 8524413, 8617294, 8978681, 9065430, 9108028, 9109420 and 15 more].
PIK3R1 controls transport of AKT1 [PMID 8524413, 8617294, 8978681, 9065430, 9108028, 9109420 and 14 more].
IL1A controls expression of ITGA6 [PMID 16504015].
Each of RXRA, RXRB, RXRG controls expression of ITGA6 [PMID 8609714, 8738575].
Found in complexes with one another: ITGA6, ITGB4, LAMA1, LAMB1, LAMC2, PMP22 [PMID 2649503, 7556090, 10671376, 10711425, 10811835, 11684709 and 5 more].
Found in complexes with one another: LAMA2, LAMB1, LAMC1 [PMID 10671376, 14681455, 17453709].
Found in complexes with one another: ITGA6, ITGB4, LAMA1, LAMB1, LAMC2, SFN.
Found in complexes with one another: ITGA6, ITGB4, LAMA1, LAMB1, LAMC2, YWHAB.
Found in complexes with one another: ITGA6, ITGB4, LAMA1, LAMB1, LAMC2, YWHAE.
Found in complexes with one another: ITGA6, ITGB4, LAMA1, LAMB1, LAMC2, YWHAG.
Found in complexes with one another: ITGA6, ITGB4, LAMA1, LAMB1, LAMC2, YWHAH.
Found in complexes with one another: ITGA6, ITGB4, LAMA1, LAMB1, LAMC2, YWHAQ.
Found in complexes with one another: ITGA6, ITGB4, LAMA1, LAMB1, LAMC2, YWHAZ.
Found in complexes with one another: ITGA6, ITGB1, LAMA1, LAMB1, LAMC2 [PMID 2649503, 11884516, 12297042, 12826661, 14681455, 19693543].
Found in complexes with one another: LAMA3, LAMB1, LAMC1 [PMID 14681455, 17453709].
Found in complexes with one another: LAMA4, LAMB1, LAMC1 [PMID 14681455, 17453709].
Found in complexes with one another: LAMA5, LAMB1, LAMC1 [PMID 10671376, 14681455, 17453709].
Found in complexes with one another: ITGA6, PIK3CA, PIK3R1, SHC1 [PMID 7556090, 10372961, 10508235, 11114738, 13678960, 14681455 and 8 more].
Found in complexes with one another: CD9, ITGA6, ITGB1 [PMID 10459022, 10711425].
Found in complexes with one another: LAMA3, LAMB3, LAMC2 [PMID 14681455, 17453709].
Found in complexes with one another: LAMA1, LAMC1 [PMID 14681455, 17453709].
Found in complexes with one another: ITGB4, SHC1 [PMID 7556090].
Found in complexes with one another: MST1, MST1R, SFN.
Found in complexes with one another: MST1, MST1R, YWHAB.
Found in complexes with one another: MST1, MST1R, YWHAE.
Found in complexes with one another: MST1, MST1R, YWHAG.
Found in complexes with one another: MST1, MST1R, YWHAH.
Found in complexes with one another: MST1, MST1R, YWHAQ.
Found in complexes with one another: MST1, MST1R, YWHAZ.
Found in complexes with one another: LAMA2, LAMB2, LAMC1 [PMID 10671376, 14681455, 17453709].
Found in complexes with one another: GRB2, SHC1 [PMID 7556090, 8112292, 9716598, 11377828, 16621671].
Found in complexes with one another: LAMA5, LAMB2 [PMID 10671376, 14681455, 17453709].
Found in complexes with one another: EGF, EGFR.